Text mining of the figure suggests these Homo sapiens genes: AHR, IL6, MYC, TH, PLAU

Caption: AhR pathway interactions in cancer breast cells. AhR is usually overexpressed in cancer breast cells. Here, it correlates with several markers of: 1. proliferation (NF-κB, IL6, c-Myc, BRCA1); 2. DNA repair (BRCA genes); 3. cell migration (Kyn) 4. metastatic behavior (MMPs and PLAU); 5. immune system (Th17 and Treg cells); 6. Inflammation (NF-κB, IL6, Kyn); BRCA = BReast CAncer gene; Kyn = Kynurenine; c-Myc = Avian myelocytomatosis virus oncogene cellular homolog; IL-6 = interleukin 6; MMP = matrix metalloproteinase; NF-kB = nuclear factor kappa-light-chain-enhancer of activated B cells; PLAU = Plasminogen Activator, Urokinase (gene); ↑ = increase; ↓ = decrease.
Paper: Aryl Hydrocarbon Receptor Connects Inflammation to Breast Cancer. Tiziana Guarnieri. Int J Mol Sci. 2020 Aug;21(15):5264. PMC7432832, Figure 3
Pathway figure: AhR pathway interactions in cancer breast cells
